2-(2-hydroxyacyl)sphingosine (Homo sapiens): relations recorded in HumanCyc
The pairs below are inferred automatically from reactions and complexes. Any citations are for those, not for the pair itself.

2-(2-hydroxyacyl)sphingosine is used to produce 1-(beta-D-galactosyl)-2-(2-hydroxyacyl)sphingosine; UDP(3-).
2-(2-hydroxyacyl)sphingosine reacts with UDP-alpha-D-galactose(2-).